Caption: Candidate gene network regulating chitin synthesis and tying it to life-history variation via molting and immune function. (A, B) a set of highly conserved nuclear receptors (green) centered on ecdysone (EcRb-USP [RXR] network) and juvenile hormone signaling (Met - Kr-h1 – Broad) form a high-level control center for molting and maturation. We note that these two cascades are also tied to vetellogenin synthesis and the onset of reproduction. (C) This high-level control center is tied to the well-defined chitin synthesis pathway (purple), culminating in a synthesis bifurcation where cuticular chitin synthesis is likely tied to chitin synthase A and peritrophic membrane chitin is tied to chitin synthase B. (D) This is further supported by evidence that there are several genes/proteins linked specifically to either carapace or to tube-like anatomical features and peritrophic membrane structures (serp, veriform, and knk). Thus, these hormones, the nuclear receptors, and the chitin synthesis pathway ending in a split to carapace or gut chitin, form a hypothesized physiological backbone of any response to physical and temporal changes in chitin-rich structures. This putative and growing gene network should underpin the wide variety of predator and parasite-induced phenotypic plasticity we see throughout the arthropods. See text for details and references.
Paper: A shared mechanism of defense against predators and parasites: chitin regulation and its implications for life-history theory. Andrew P Beckerman, et al. Ecol Evol. 2013 Dec;3(15):5119-5126. PMC3892373, F1
Pathway figure: Candidate gene network regulating chitin synthesis and tying it to life-history variation via molting and immune function
